MNXR102670: PI345P3P 18 0 20 4

Reaction: Pail345p hs 18 0 20 4 (MNXM147552) + H2O (WATER) = Phosphatidylinositol 4,5-bisphosphate (homo sapiens, C18:0, C20:4) cytosol (MNXM147598) + phosphate (MNXM9)
Not balanced or not checked.
Compounds:
- Pail345p hs 18 0 20 4 (MNXM147552; biggM:pail345p_hs_18_0_20_4)
- H2O (WATER; mnx:WATER), H2O, charge 0, SMILES [H]O[H]
- Phosphatidylinositol 4,5-bisphosphate (homo sapiens, C18:0, C20:4) cytosol (MNXM147598; biggM:pail45p_hs_18_0_20_4)
- phosphate (MNXM9; chebi:43474), HO4P, charge -2, SMILES [H]OP(=O)([O-])[O-]

The same reaction in each source database:
- BiGG PI345P3P_18_0_20_4 (PI345P3P 18 0 20 4): Phosphate + Phosphatidylinositol 4,5-bisphosphate (homo sapiens, C18:0, C20:4) cytosol = H2O H2O + Pail345p hs 18 0 20 4[c]
